Pathway figure: Leptin increased the expression of cPLA2/COX-2 together with accumulation of leukocytes via the NADPH oxidase/ROS/AP-1 pathway
Paper: Participation of NADPH Oxidase-Related Reactive Oxygen Species in Leptin-Promoted Pulmonary Inflammation: Regulation of cPLA2α and COX-2 Expression. Pei-Sung Hsu, et al. Int J Mol Sci. 2019 Mar;20(5):1078. PMC6429300, F6
Automatic matches of the figure's words to Homo sapiens gene names (unchecked): DECR1, JUN, PLA2G4A, KAT5, PTGS2

Caption: Leptin increased the expression of cPLA2/COX-2 together with accumulation of leukocytes via the NADPH oxidase/ROS/AP-1 pathway. According to the results and literature surveys, leptin promoted the activation of NADPH oxidase, resulting in the accumulation of intracellular ROS. The increase of oxidative stress contributed to the phosphorylation of c-Jun in leptin-stimulated lung tissue. In response to the leptin stimulation, activated AP-1 upregulated the expression of cPLA2 and COX-2 genes, contributing to leukocyte recruitment and lung inflammation. The solid arrows represented a step in an activating pathway. Dashed arrows represented the uncertain mechanism that needs to be evaluated in the future.
